Organism: Bifidobacterium adolescentis (strain ATCC 15703 / DSM 20083 / NCTC 11814 / E194a)

Sub-pathway: AMP from adenine
Step 1 of 1: Adenine phosphoribosyltransferase, gene apt (BAD_0807), UniProt A1A1K5, EC 2.4.2.7
  AMP + diphosphate = 5-phospho-alpha-D-ribose 1-diphosphate + adenine [RHEA:16609]
  Location: Cytoplasm
  Evidence for the pathway: by sequence model

Pathway: AMP biosynthesis via salvage pathway (purine metabolism) in Bifidobacterium adolescentis (strain ATCC 15703 / DSM 20083 / NCTC 11814 / E194a).
